Reaction: 5-guanidino-2-oxopentanoate + S-adenosyl-L-methionine = S-adenosyl-L-homocysteine + H(+) + (3R)-5-guanidino-3-methyl-2-oxopentanoate
Mass and charge balanced.
Compounds:
- 5-guanidino-2-oxopentanoate (MNXM1037; chebi:58489), C6H11N3O3, charge 0, SMILES NC(=[NH2+])NCCCC(=O)C(=O)[O-]
- S-adenosyl-L-methionine (MNXM1363767; chebi:59789), C15H23N6O5S, charge 1, SMILES C[S+](CC[C@H]([NH3+])C(=O)[O-])C[C@H]1O[C@@H](N2C=NC3=C2N=CN=C3N)[C@H](O)[C@@H]1O
- S-adenosyl-L-homocysteine (MNXM1102167; chebi:57856), C14H20N6O5S, charge 0, SMILES NC1=NC=NC2=C1N=CN2[C@@H]1O[C@H](CSCC[C@H]([NH3+])C(=O)[O-])[C@@H](O)[C@H]1O
- H(+) (MNXM1; mnx:PROTON), H, charge 1, SMILES [H+]
- (3R)-5-guanidino-3-methyl-2-oxopentanoate (MNXM5014; chebi:229580), C7H13N3O3, charge 0, SMILES C[C@H](CCNC(N)=[NH2+])C(=O)C(=O)[O-]

The same reaction in each source database:
- KEGG: S-Adenosyl-L-methionine + 5-Guanidino-2-oxopentanoate <=> S-Adenosyl-L-homocysteine + (3R)-5-Guanidino-3-methyl-2-oxopentanoate
- MetaCyc: S-adenosyl-L-methionine + 5-guanidino-2-oxopentanoate => H+ + 5-guanidino-3-methyl-2-oxopentanoate + S-adenosyl-L-homocysteine
- Rhea: 5-guanidino-2-oxopentanoate + S-adenosyl-L-methionine = (3R)-5-guanidino-3-methyl-2-oxopentanoate + S-adenosyl-L-homocysteine + H(+)
- ModelSEED: S-Adenosyl-L-methionine + 2-Oxo-5-guanidinopentanoate = S-Adenosyl-homocysteine + H+ + 5-Guanidino-3-methyl-2-oxopentanoate

Names: S-adenosyl-L-methionine:5-carbamimidamido-2-oxopentanoate 3-methyltransferase; 2-ketoarginine:SAM methyltransferase; R09939; 5-guanidino-2-oxopentanoate (3R)-methyltransferase
EC numbers: 2.1.1.243 (5-guanidino-2-oxopentanoate (3R)-methyltransferase)
Source identifiers: KEGG R09939, MetaCyc RXN-11456, Rhea 32663, ModelSEED rxn16779
MetaNetX MNXR113336
